Type: small molecule
Organism: Homo sapiens

Curated causal relations that act on it:
- ACSL1 (Long-chain-fatty-acid--CoA ligase 1) up-regulates the quantity of [this small molecule] by chemical modification.
  Evidence (PMID 21242590; Homo sapiens): Long-chain acyl-CoA synthetases (ACSLs) catalyze the thioesterification of long-chain FAs into their acyl-CoA derivatives. On the other hand, overexpression of ACSL1 resulted in large increases in oleoyl-CoA synthesis and [this small molecule] synthesis in SMC lysates (Fig. 4A).
- hexadecanoic acid (small molecule) up-regulates the quantity of [this small molecule] as its precursor.
  Evidence (PMID 21242590; Homo sapiens): Long-chain acyl-CoA synthetases (ACSLs) catalyze the thioesterification of long-chain FAs into their acyl-CoA derivatives. On the other hand, overexpression of ACSL1 resulted in large increases in oleoyl-CoA synthesis and [this small molecule] synthesis in SMC lysates (Fig. 4A).
- ELOVL (protein family: ELOVL7, ELOVL1, ELOVL4, ELOVL6, ELOVL3, ELOVL2, ELOVL5) down-regulates the quantity of [this small molecule] by chemical modification.
  Evidence (PMID 31616255; Homo sapiens): The ELOVL family of enzymes in mammals is comprised of seven members that all reside in the endoplasmic reticulum (ER) and are thought to form a multimeric complex. Together, the ELOVL family is responsible for the elongation of saturated and unsaturated fatty acids.Fatty acid elongation occurs by cycling through a four step process (condensation, reduction, dehydration, and reduction), with two carbon atoms added through each cycle.
- ELOVL1 (Very long chain fatty acid elongase 1) down-regulates the quantity of [this small molecule] by chemical modification.
  Evidence (PMID 31616255; Homo sapiens): The ELOVL family of enzymes in mammals is comprised of seven members that all reside in the endoplasmic reticulum (ER) and are thought to form a multimeric complex. Together, the ELOVL family is responsible for the elongation of saturated and unsaturated fatty acids.Fatty acid elongation occurs by cycling through a four step process (condensation, reduction, dehydration, and reduction), with two carbon atoms added through each cycle.
- ELOVL2 (Very long chain fatty acid elongase 2) down-regulates the quantity of [this small molecule] by chemical modification.
  Evidence (PMID 31616255; Homo sapiens): The ELOVL family of enzymes in mammals is comprised of seven members that all reside in the endoplasmic reticulum (ER) and are thought to form a multimeric complex. Together, the ELOVL family is responsible for the elongation of saturated and unsaturated fatty acids.Fatty acid elongation occurs by cycling through a four step process (condensation, reduction, dehydration, and reduction), with two carbon atoms added through each cycle.
- ELOVL3 (Very long chain fatty acid elongase 3) down-regulates the quantity of [this small molecule] by chemical modification.
  Evidence (PMID 31616255; Homo sapiens): The ELOVL family of enzymes in mammals is comprised of seven members that all reside in the endoplasmic reticulum (ER) and are thought to form a multimeric complex. Together, the ELOVL family is responsible for the elongation of saturated and unsaturated fatty acids.Fatty acid elongation occurs by cycling through a four step process (condensation, reduction, dehydration, and reduction), with two carbon atoms added through each cycle.
- ELOVL4 (Very long chain fatty acid elongase 4) down-regulates the quantity of [this small molecule] by chemical modification.
  Evidence (PMID 31616255; Homo sapiens): The ELOVL family of enzymes in mammals is comprised of seven members that all reside in the endoplasmic reticulum (ER) and are thought to form a multimeric complex. Together, the ELOVL family is responsible for the elongation of saturated and unsaturated fatty acids.Fatty acid elongation occurs by cycling through a four step process (condensation, reduction, dehydration, and reduction), with two carbon atoms added through each cycle.
- ELOVL5 (Very long chain fatty acid elongase 5) down-regulates the quantity of [this small molecule] by chemical modification.
  Evidence (PMID 31616255; Homo sapiens): The ELOVL family of enzymes in mammals is comprised of seven members that all reside in the endoplasmic reticulum (ER) and are thought to form a multimeric complex. Together, the ELOVL family is responsible for the elongation of saturated and unsaturated fatty acids.Fatty acid elongation occurs by cycling through a four step process (condensation, reduction, dehydration, and reduction), with two carbon atoms added through each cycle.
- ELOVL6 (Very long chain fatty acid elongase 6) down-regulates the quantity of [this small molecule] by chemical modification.
  Evidence (PMID 31616255; Homo sapiens): The ELOVL family of enzymes in mammals is comprised of seven members that all reside in the endoplasmic reticulum (ER) and are thought to form a multimeric complex. Together, the ELOVL family is responsible for the elongation of saturated and unsaturated fatty acids.Fatty acid elongation occurs by cycling through a four step process (condensation, reduction, dehydration, and reduction), with two carbon atoms added through each cycle.
- ELOVL7 (Very long chain fatty acid elongase 7) down-regulates the quantity of [this small molecule] by chemical modification.
  Evidence (PMID 31616255; Homo sapiens): The ELOVL family of enzymes in mammals is comprised of seven members that all reside in the endoplasmic reticulum (ER) and are thought to form a multimeric complex. Together, the ELOVL family is responsible for the elongation of saturated and unsaturated fatty acids.Fatty acid elongation occurs by cycling through a four step process (condensation, reduction, dehydration, and reduction), with two carbon atoms added through each cycle.

Regulated entity: palmitoyl-CoA
Identifier: CHEBI:15525